Pathway figure: Targeting the p53 Pathway
Paper: Targeting the p53 Pathway. Vita M. Golubovskaya, et al. Surg Oncol Clin N Am. ;22(4):10.1016/j.soc.2013.06.003. PMC3810242, F2
Possible Homo sapiens genes, matched automatically to the figure's text: TP53, PTK2, MDM2

Caption: FAK binds to p53 and blocks its functions; FAK binds to Mdm-2 to facilitate p53 proteosomal degradation, as shown in [48]; Mdm-2 binds to p53 and causes its degradation. p53 activates Mdm-2 and inhibits FAK.
